Organism: Pseudomonas aeruginosa PAO1
Location: Cytoplasm (Potential)
General function: Replication, recombination and repair
Specific function: Catalyzes the formation of 2'O-methylated cytidine (Cm32) or 2'O-methylated uridine (Um32) at position 32 in tRNA

## Metabolites
S-Adenosylhomocysteine

## Gene Ontology
Function: binding; catalytic activity; methyltransferase activity; nucleic acid binding; RNA binding; RNA methyltransferase activity; transferase activity; transferase activity, transferring one-carbon groups
Process: cellular macromolecule metabolic process; macromolecule metabolic process; metabolic process; RNA metabolic process; RNA processing

Protein: tRNA (cytidine/uridine-2'-O-)-methyltransferase trmJ (trmJ, PA3817); also called tRNA Cm32/Um32 methyltransferase